Organism: Bos taurus
Type: enzyme
General function: Energy production and conversion
Specific function: Core subunit of the mitochondrial membrane respiratory chain NADH dehydrogenase (Complex I) that is believed to belong to the minimal assembly required for catalysis. Complex I functions in the transfer of electrons from NADH to the respiratory chain. The immediate electron acceptor for the enzyme is believed to be ubiquinone.

Associated metabolites
Ubiquinol; QH2; NADH; Ubiquinone; Ubiquinol-6

Protein: NADH-ubiquinone oxidoreductase chain 5 (gene ND5, UniProt Q45MW0, BMDBP00332)